A KEGG ortholog group

[Pathways]
Two-component system (map02020)
Biofilm formation - Pseudomonas aeruginosa (map02025)

[Functional classification]
KEGG Orthology (KO) > Brite Hierarchies > Protein families: metabolism > Protein kinases
KEGG Orthology (KO) > Brite Hierarchies > Protein families: signaling and cellular processes > Two-component system
Enzymes > 2. Transferases > 2.7  Transferring phosphorus-containing groups > 2.7.13  Protein-histidine kinases > 2.7.13.3  histidine kinase
Protein kinases > Histidine kinases > Other
Two-component system > Other families > SagS-HptB-HsbR (swarming activity and biofilm formation)

This ortholog is two-component system, sensor histidine kinase.
KEGG ortholog K20974
EC: 2.7.13.3

[Genes in model organisms]
Pseudomonas aeruginosa PAO1: PA1611

[Cross-references]
COG: COG0642 COG0745 COG0784
GO: 0000155

[References]
Hsu JL et al. Characterization of the histidine-containing phosphotransfer protein B-mediated multistep phosphorelay system in Pseudomonas aeruginosa PAO1. J Biol Chem 283:9933-44 (2008) doi:10.1074/jbc.M708836200
